DOLK, dolichol kinase (Homo sapiens)
====================================

Lipid-related gene in the LIPID MAPS Proteome Database (LMP006686). Gene ID 22845. UniProt Q9UPQ8.

Synonyms: CDG1M; DK; DK1; SEC59; TMEM15
Alternate names: dolichol kinase; SEC59 homolog; dolichol kinase 1; transmembrane protein 15
Map Location: 9q34.11
EC Number: 2.7.1.108
Summary: The protein encoded by this gene catalyzes the CTP-mediated phosphorylation of dolichol, and is involved in the synthesis of Dol-P-Man, which is an essential glycosyl carrier lipid for C- and O-mannosylation, N- and O-linked glycosylation of proteins, and for the biosynthesis of glycosyl phosphatidylinositol anchors in endoplasmic reticulum. Mutations in this gene are associated with dolichol kinase deficiency.[provided by RefSeq, Apr 2010]
Catalytic Activity: CTP + dolichol = CDP + dolichyl phosphate.
Disease: Congenital disorder of glycosylation 1M (CDG1M) [MIM
Function: Involved in the synthesis of the sugar donor Dol-P-Man which is required in the synthesis of N-linked and O-linked oligosaccharides and for that of GPI anchors.
Similarity: Belongs to the polyprenol kinase family.
Subcellular Location: Endoplasmic reticulum membrane {ECO
Tissue Specificity: Ubiquitous.
KEGG pathways: Metabolic pathways; N-Glycan biosynthesis
Reactome pathways: Synthesis of Dolichyl-phosphate; Synthesis of substrates in N-glycan biosythesis
GO function: dolichol kinase activity (IDA)
GO process: cellular protein metabolic process (TAS); dolichol-linked oligosaccharide biosynthetic process (TAS); dolichyl diphosphate biosynthetic process (TAS); dolichyl monophosphate biosynthetic process (IDA); post-translational protein modification (TAS); protein N-linked glycosylation via asparagine (TAS)
GO component: endoplasmic reticulum membrane (TAS); integral component of endoplasmic reticulum membrane (IDA)
Domains: Dolichol kinase